A compound

[Properties]
* Formula: C20H18O9
* Exact mass: 402.0951
* Mol weight: 402.35

[Reactions]
* this compound + H2O <=> Versiconol + Acetate (R10398, EC 3.1.1.94)
* this compound + NADP+ <=> Versiconal hemiacetal acetate + NADPH + H+ (R10399, EC 1.1.1.353)
* Versicolorone + NADPH + H+ + Oxygen <=> this compound + NADP+ + H2O (R10478)

[Pathways]
* Aflatoxin biosynthesis (map00254)
* Biosynthesis of secondary metabolites (map01110)

This compound is Versiconol acetate.
KEGG compound C20506

[Cross-references]
* CAS: 70979-72-5
* PubChem: 172232255
